tetrahydromethanopterin biosynthesis

Source: MetaCyc pathway diagram

Identifier: PWY-6148

Processes:
1. chorismate => 4-hydroxybenzoate + pyruvate
   catalysed by: UbiC; chorismate lyase; 01240; 17820; Rv2949c; UbiC (inhibited by 4-hydroxybenzoate, 3-(carboxymethylaminomethyl)-4-hydroxybenzoate, vanillate, 4-hydroxybenzaldehyde)
2. H+ + PRPP + 4-hydroxybenzoate => 4-(β-D-ribofuranosyl)hydroxybenzene 5'-phosphate + CO2 + diphosphate
   catalysed by: β-ribofuranosylhydroxybenzene 5'-phosphate synthase
3. 4-(β-D-ribofuranosyl)hydroxybenzene 5'-phosphate + asp + ATP => 4-(β-D-ribofuranosyl)-N-succinylaminobenzene 5'-phosphate + phosphate + 2 H+ + ADP
   catalysed by: 4-(β-D-ribofuranosyl)hydroxybenzene 5'-phosphate--L-aspartate ligase
4. 4-(β-D-ribofuranosyl)-N-succinylaminobenzene 5'-phosphate => 4-(β-D-ribofuranosyl)aminobenzene-5'-phosphate + fumarate
   catalysed by: adenylosuccinate lyase
5. 7,8-dihydroneopterin <=> glycolaldehyde + 6-(hydroxymethyl)-7,8-dihydropterin
   catalysed by: FolB; MptD; dihydroneopterin aldolase; At3g11750
6. 2 SAM + 2 5,10-methylene-tetrahydromethanopterin + 6-(hydroxymethyl)-7,8-dihydropterin + A(H2) + 2 a [4Fe-4S]+1 iron-sulfur cluster => 2 5'-deoxyadenosine + 2-amino-6-[1-hydroxyethyl]-7-methyl-7,8-dihydropterin + 2 met + 2 7,8-dihydromethanopterin + 2 a [4Fe-4S]+2 iron-sulfur cluster + A
   catalysed by: 6-hydroxymethyl-7,8-dihydropterin 7,9-dimethyltransferase
7. 2-amino-6-[1-hydroxyethyl]-7-methyl-7,8-dihydropterin + ATP => AMP + [1-(2-amino-7-methyl-4-oxo-7,8-dihydro-3H-pteridin-6-yl)]ethyl diphosphate + H+
   catalysed by: MptE
8. 4-(β-D-ribofuranosyl)aminobenzene-5'-phosphate + [1-(2-amino-7-methyl-4-oxo-7,8-dihydro-3H-pteridin-6-yl)]ethyl diphosphate => diphosphate + [1-(2-amino-7-methyl-4-oxo-7,8-dihydro-3H-pteridin-6-yl)]ethyl-4-(β-D-ribofuranosyl)aminobenzene 5'-phosphate
   catalysed by: MptH
9. A(H2) + [1-(2-amino-7-methyl-4-oxo-7,8-dihydro-3H-pteridin-6-yl)]ethyl-4-(β-D-ribofuranosyl)aminobenzene 5'-phosphate => [1-(2-amino-7-methyl-4-oxo-7,8-dihydro-3H-pteridin-6-yl)]ethyl-(4-aminophenyl)-1-deoxy-D-ribitol 5'-phosphate + A
10. H2O + [1-(2-amino-7-methyl-4-oxo-7,8-dihydro-3H-pteridin-6-yl)]ethyl-(4-aminophenyl)-1-deoxy-D-ribitol 5'-phosphate => phosphate + [1-(2-amino-7-methyl-4-oxo-7,8-dihydro-3H-pteridin-6-yl)]ethyl-(4-aminophenyl)-1-deoxy-D-ribitol
11. [1-(2-amino-7-methyl-4-oxo-7,8-dihydro-3H-pteridin-6-yl)]ethyl-(4-aminophenyl)-1-deoxy-D-ribitol + PRPP => diphosphate + [1-(2-amino-7-methyl-4-oxo-7,8-dihydro-3H-pteridin-6-yl)]ethyl-(4-aminophenyl)-1-deoxy-5-[1-α -D- ribofuranosyl 5-phosphate]-D-ribitol
12. ATP + [1-(2-amino-7-methyl-4-oxo-7,8-dihydro-3H-pteridin-6-yl)]ethyl-(4-aminophenyl)-1-deoxy-5-[1-α -D- ribofuranosyl 5-phosphate]-D-ribitol => [1-(2-amino-7-methyl-4-oxo-7,8-dihydro-3H-pteridin-6-yl)]ethyl-(4-aminophenyl)-1-deoxy-5-[1-α -D- ribofuranosyl triphosphate]-D-ribitol + AMP
13. [1-(2-amino-7-methyl-4-oxo-7,8-dihydro-3H-pteridin-6-yl)]ethyl-(4-aminophenyl)-1-deoxy-5-[1-α -D- ribofuranosyl triphosphate]-D-ribitol + (S)-2-hydroxyglutarate => 7,8-dihydromethanopterin + diphosphate
14. A(H2) + 7,8-dihydromethanopterin => A + THMPT
